# CK1 alpha

Organism: Mus musculus
Source: Phospho.ELM

Substrates and sites (1):
- Bid (BH3 interacting domain death agonist): S61 DLEDELQTDGSQASRSFNQGR; PMID 11583622
